MNXR113349: scyllo-inositol:NAD+ oxidoreductase

Reaction: NADH + scyllo-inosose + H(+) = scyllo-inositol + NAD(+)
Mass and charge balanced.
Compounds:
- NADH (MNXM10; chebi:57945), C21H27N7O14P2, charge -2, SMILES NC(=O)C1=CN([C@@H]2O[C@H](COP(=O)([O-])OP(=O)([O-])OC[C@H]3O[C@@H](N4C=NC5=C4N=CN=C5N)[C@H](O)[C@@H]3O)[C@@H](O)[C@H]2O)C=CC1
- scyllo-inosose (MNXM1102164; chebi:17811), C6H10O6, charge 0, SMILES O=C1[C@@H](O)[C@H](O)[C@@H](O)[C@H](O)[C@H]1O
- H(+) (MNXM1; mnx:PROTON), H, charge 1, SMILES [H+]
- scyllo-inositol (MNXM1371100; chebi:10642), C6H12O6, charge 0, SMILES O[C@H]1[C@H](O)[C@@H](O)[C@H](O)[C@@H](O)[C@@H]1O
- NAD(+) (MNXM8; chebi:57540), C21H26N7O14P2, charge -1, SMILES NC(=O)C1=CC=C[N+]([C@@H]2O[C@H](COP(=O)([O-])OP(=O)([O-])OC[C@H]3O[C@@H](N4C=NC5=C4N=CN=C5N)[C@H](O)[C@@H]3O)[C@@H](O)[C@H]2O)=C1
EC numbers: 1.1.1.-; 1.1.1.370 (scyllo-inositol 2-dehydrogenase (NAD(+)))

The same reaction in each source database:
- KEGG R09953 (scyllo-inositol:NAD+ oxidoreductase): scyllo-Inositol + NAD+ <=> 2,4,6/3,5-Pentahydroxycyclohexanone + NADH + H+
- MetaCyc RXN-13779 (iolx): scyllo-inositol + NAD+ <=> scyllo-inosose + NADH + H+
- Rhea 17613: scyllo-inositol + NAD(+) = scyllo-inosose + NADH + H(+)
- SABIO-RK 15732: NAD+ + scyllo-Inositol = NADH + H+ + 2,4,6/3,5-Pentahydroxycyclohexanone
- ModelSEED rxn16800 (scyllo-inositol:NAD+ oxidoreductase; R09953; iolx): NAD + scyllo-Inositol = NADH + H+ + 2-Inosose
